NADH dehydrogenase (ubiquinone) 1 beta subcomplex subunit 2
KEGG ortholog K03958
Symbol: NDUFB2

Pathways:
- Oxidative phosphorylation (map00190)
- Metabolic pathways (map01100)
- Thermogenesis (map04714)
- Retrograde endocannabinoid signaling (map04723)
- Non-alcoholic fatty liver disease (map04932)
- Alzheimer disease (map05010)
- Parkinson disease (map05012)
- Amyotrophic lateral sclerosis (map05014)
- Huntington disease (map05016)
- Prion disease (map05020)
- Pathways of neurodegeneration - multiple diseases (map05022)
- Chemical carcinogenesis - reactive oxygen species (map05208)
- Diabetic cardiomyopathy (map05415)

Modules:
- NADH dehydrogenase (ubiquinone) 1 beta subcomplex (M00147)

Genes in model organisms:
- Homo sapiens (human): NDUFB2
- Mus musculus (house mouse): Ndufb2
- Drosophila melanogaster (fruit fly): ND-AGGG, CG40472
- Caenorhabditis elegans (nematode): ndub-2
- Rattus norvegicus (rat): Ndufb2
- Danio rerio (zebrafish): ndufb2

Cross-references:
- TC: 3.D.1.6

References:
- Loeffen JL et al. cDNA of eight nuclear encoded subunits of NADH:ubiquinone oxidoreductase: human complex I cDNA characterization completed. Biochem Biophys Res Commun 253:415-22 (1998) PMID:9878551
